MNXR136315: isoheptadecanoyl-lipoteichoic acid synthesis (n=24), unlinked, D-alanine substituted

Reaction: 24 D-alanine (MNXM1105731) + 24 ATP (MNXM3) + Isoheptadecanoyllipoteichoic acid (n=24), linked, unsubstituted (MNXM5792) = 24 diphosphate (MNXM11) + 24 AMP (MNXM728294) + Isoheptadecanoyllipoteichoic acid (n=24), linked, D-alanine substituted (MNXM8759)
Not balanced or not checked.
Compounds:
- D-alanine (MNXM1105731; chebi:57416), C3H7NO2, charge 0, SMILES C[C@@H]([NH3+])C(=O)[O-]
- ATP (MNXM3; chebi:30616), C10H12N5O13P3, charge -4, SMILES NC1=NC=NC2=C1N=CN2[C@@H]1O[C@H](COP(=O)([O-])OP(=O)([O-])OP(=O)([O-])[O-])[C@@H](O)[C@H]1O
- Isoheptadecanoyllipoteichoic acid (n=24), linked, unsubstituted (MNXM5792; seedM:cpd15749)
- diphosphate (MNXM11; chebi:33019), HO7P2, charge -3, SMILES [H]OP(=O)([O-])OP(=O)([O-])[O-]
- AMP (MNXM728294; chebi:456215), C10H12N5O7P, charge -2, SMILES NC1=NC=NC2=C1N=CN2[C@@H]1O[C@H](COP(=O)([O-])[O-])[C@@H](O)[C@H]1O
- Isoheptadecanoyllipoteichoic acid (n=24), linked, D-alanine substituted (MNXM8759; seedM:cpd15776)

The same reaction in each source database:
- ModelSEED rxn10319 (isoheptadecanoyl-lipoteichoic acid synthesis (n=24), unlinked, D-alanine substituted): 24 ATP + 24 D-Alanine + Isoheptadecanoyllipoteichoic acid (n=24), linked, unsubstituted = 24 PPi + 24 AMP + 48 H+ + Isoheptadecanoyllipoteichoic acid (n=24), linked, D-alanine substituted
